Pathway figure: Cholesterol biosynthesis pathway highlighting the biologically active metabolites and pleotropic activities
Paper: Cardiovascular Disease, Statins, and HIV. Allison Ross Eckard, et al. J Infect Dis. 2016 Oct 1;214(Suppl 2):S83-S92. PMC5021243, F1
Candidate Homo sapiens genes, from OCR of the figure and alias matching: HRAS, NRAS, KRAS, AGO2, RHOA

Caption: Cholesterol biosynthesis pathway highlighting the biologically active metabolites and pleotropic activities. Statins have wide-reaching immunomodulatory properties that are mainly driven by inhibition of the isoprenoids geranylgeranyl pyrophosphate (GGPP) and farnesyl pyrophosphate (FPP) to perform protein prenylation (ie, isoprenylation), which is a downstream effect of inhibiting hydroxy-3-methylglutaryl coenzyme A (HMG-CoA) reductase in the mevalonate pathway for the synthesis of cholesterol. Abbreviation: GPP, geranyl pyrophosphate.
